A drug

Properties:
  Formula: C24H27F2N5O4
  Exact mass: 487.2031
  Mol weight: 487.4991

Efficacy:
  Antineoplastic, Receptor tyrosine kinase inhibitor

Diseases:
  Cholangiocarcinoma (FGFR2 fusion positive)
  Myeloid-lymphoid neoplasms (FGFR1 rearrangement)

Targets:
  FGFR2* (CD332) [HSA_VAR:2263v2]
  FGFR1 (CD331)
  FGFR3 (CD333)

Pathways of the targets:
  EGFR tyrosine kinase inhibitor resistance (hsa01521)
  PI3K-Akt signaling pathway (hsa04151)
  Pathways in cancer (hsa05200)

Metabolism:
  Enzyme: CYP3A4

Class:
  Antineoplastic
  DG01918  Tyrosine kinase inhibitor
  DG01917  Receptor tyrosine kinase inhibitor
  DG03208  FGFR inhibitor
  Metabolizing enzyme substrate
  DG01633  CYP3A/CYP3A4 substrate
  DG02913  CYP3A4 substrate

The drug described above: Pemigatinib (JAN/USAN/INN)
KEGG drug D11417
Also called: Pemazyre (TN)

Classification:
  Anatomical Therapeutic Chemical (ATC) classification > L ANTINEOPLASTIC AND IMMUNOMODULATING AGENTS > L01 ANTINEOPLASTIC AGENTS > L01E PROTEIN KINASE INHIBITORS > L01EN Fibroblast growth factor receptor (FGFR) tyrosine kinase inhibitors > L01EN02 Pemigatinib
  USP drug classification > Antineoplastics > Molecular Target Inhibitors > Pemigatinib
  Therapeutic category of drugs in Japan > 4  Agents affecting cellular function > 42  Antineoplastics > 429  Miscellaneous > 4291  Other Antitumors
  Drug groups > Antineoplastic > DG01918  Tyrosine kinase inhibitor > DG01917  Receptor tyrosine kinase inhibitor > DG03208  FGFR inhibitor
  Drug groups > Metabolizing enzyme substrate > DG01633  CYP3A/CYP3A4 substrate > DG02913  CYP3A4 substrate
  Target-based classification of drugs > Protein kinases > Receptor tyrosine kinases (RTK) > FGFR family > FGFR1 (CD331)
  Target-based classification of drugs > Protein kinases > Receptor tyrosine kinases (RTK) > FGFR family > FGFR2* (CD332) [HSA_VAR:2263v2]
  Target-based classification of drugs > Protein kinases > Receptor tyrosine kinases (RTK) > FGFR family > FGFR3 (CD333)
  New drug approvals in the USA [br08319.html] > New molecular entities and new therapeutic biological products
  New drug approvals in Europe [br08329.html] > European public assessment reports (EPAR) authorised medicine
  New drug approvals in Japan [br08318.html] > Drugs with new active ingredients
  New drug approvals in the USA, Europe and Japan [br08328.html] > Approval dates by FDA, EMA and PMDA
  Drug metabolizing enzymes and transporters [br08309.html] > Drug metabolizing enzymes
  Pharmacogenomic biomarkers [br08341.html] > Somatic variations in targeted cancer therapies

Comment:
  Therapeutic category: 4291
  ATC code: L01EN02
  Product: D11417<JP/US>

Cross-references:
  CAS: 1513857-77-6
  PubChem: 384585394
  PDB-CCD: 8ZF[PDBj]
